Glutathione metabolism in Crypthecodinium cohnii
Subsystem of Berzins2022 - Crypthecodinium cohnii medium scale model (BioModels MODEL2112300001), a genome-scale metabolic model of Crypthecodinium cohnii. It holds 5 reactions.

- Isocitrate + NADP+ ⇌ 2-Oxoglutarate + CO2 + H+ + NADPH in the mitochondrion. Isocitrate dehydrogenase  NADP (EC 1.1.1.42), no gene assigned. Included by getKEGGModelForOrganism (using HMMs)
- L-Ornithine ⇌ CO2 + Putrescine in the cytoplasm. Ornithine Decarboxylase (EC 4.1.1.17), no gene assigned. Included by getKEGGModelForOrganism (using HMMs)
- H2O + Cys-Gly ⇌ Glycine + L-Cysteine in the cytoplasm. Alanyl aminopeptidase (cys-gly) (EC 3.4.11.1, 3.4.11.2, 3.4.11.23, 3.4.13.-), no gene assigned. Included by getKEGGModelForOrganism (using HMMs)
- ATP + L-Glutamate + L-Cysteine ⇌ ADP + Orthophosphate + gamma-L-Glutamyl-L-cysteine in the cytoplasm. Gamma-glutamylcysteine synthetase (EC 6.3.2.2), no gene assigned. Included by getKEGGModelForOrganism (using HMMs)
- gamma-L-Glutamyl-L-cysteine ⇌ L-Cysteine + 5-Oxoproline in the cytoplasm. (5-L-Glutamyl)-L-amino-acid 5-glutamyltransferase (cyclizing) Glutathione metabolism EC:2.3.2.4 (EC 4.3.2.9), no gene assigned. Included by getKEGGModelForOrganism (using HMMs)